CHAC1: innate immunity interactions
Curated in InnateDB. Organism: Homo sapiens.

- CHAC1 interacts with RHOXF2 (physical association). pull down, T cell, embryonic kidney cell line, PMID 16189514; affinity chromatography technology, PMID 16189514